Pathway: glycine biosynthesis
Organism: Campylobacter jejuni subsp. jejuni serotype O:2 (strain ATCC 700819 / NCTC 11168)

Class: Amino-acid biosynthesis

Sub-pathway: glycine from L-serine
Step 1 of 1: Serine hydroxymethyltransferase, gene glyA (Cj0402), UniProt P24531, EC 2.1.2.1
  (6R)-5,10-methylene-5,6,7,8-tetrahydrofolate + glycine + H2O = (6S)-5,6,7,8-tetrahydrofolate + L-serine [RHEA:15481]
  Cofactors: pyridoxal 5'-phosphate
  Location: Cytoplasm
  Function: Catalyzes the reversible interconversion of serine and glycine with tetrahydrofolate (THF) serving as the one-carbon carrier. This reaction serves as the major source of one-carbon groups required for the biosynthesis of purines, thymidylate, methionine, and other important biomolecules. Also exhibits THF-independent aldolase activity toward beta-hydroxyamino acids, producing glycine and aldehydes, via a retro-aldol mechanism.
  Evidence for the pathway: by sequence model
